PRKCZ (Homo sapiens): relations recorded in PhosphoSitePlus

PRKCZ changes the state of BAX [PMID 15642728, 16679323, 17525161, 17911107, 34587475, 35250564 and 1 more]; IKBKB [PMID 8614802, 9346484, 10022904, 10195894, 10433815, 10747026 and 60 more]; NCF1 [PMID 8089108, 8626435, 10559253, 11145703, 11917128, 12056906 and 28 more]; PLA2G4A [PMID 32559461]; RELA [PMID 10356400, 11684013, 12881425, 15210811, 18025230, 19751727 and 11 more].
PRKCZ controls phosphorylation of ADARB1 [PMID 29694894]; ADD1 [PMID 8810272, 9679146, 10823823, 12743105, 15611095, 15910744 and 47 more]; ADD2 [PMID 8810272, 9679146, 15611095, 16116087, 17494752, 18452278 and 35 more]; AGER [PMID 21829704, 25002577, 28977635]; AQP9 [PMID 17346701, 21873454, 28419510]; BAX [PMID 15642728, 16679323, 17525161, 17911107, 34587475, 35250564 and 1 more]; BLVRA [PMID 17639074, 18463290, 18669648, 20068231, 20736484, 22424773 and 9 more]; CASP9 [PMID 16287866]; CHAT [PMID 12486117, 15381704]; CTNNB1 [PMID 9065402, 11955436, 12000790, 12239584, 12799363, 14500351 and 43 more]; EPHA2 [PMID 18669648, 20736484, 21712546, 22424773, 22617229, 23186163 and 6 more]; GEM [PMID 14701738, 17605761]; GSK3B [PMID 7980435, 8985174, 9722592, 10716737, 11035810, 11254732 and 344 more]; HABP4 [PMID 14699138]; HMGB1 [PMID 19276368, 19506549, 21712546, 22673903, 22750245, 23312004 and 5 more]; IKBKB [PMID 9346484, 10022904, 10195894, 10747026, 10823818, 11325957 and 48 more]; IRS1 [PMID 14583092, 15516986, 16129678, 16611834, 17360977, 20594869 and 8 more]; KLF10 [PMID 20953893]; MAP1LC3B [PMID 31857374, 34146484]; MAPT [PMID 7706316, 9108484, 9614189, 10090741, 11104762, 17562708 and 6 more]; MARK2 [PMID 15084291, 15324659, 19011111, 21712546, 21983960, 22322096 and 10 more]; MARK3 [PMID 15084291, 21983960, 23312004, 24719451]; MYH10 [PMID 9485326, 16611744, 18318008, 18452278, 18669648, 19651622 and 43 more]; NCF1 [PMID 8089108, 8626435, 10559253, 11145703, 11917128, 12056906 and 28 more]; NCOA3 [PMID 18313384, 23186163, 24275569, 27251275, 31975428].
PRKCZ controls phosphorylation of NFE2L2 [PMID 12700136, 22302998, 22558124, 23645672, 25107906, 25236495 and 12 more]; NR0B2 [PMID 23824184]; NR1H4 [PMID 18668687]; NREP [PMID 16229809]; NUMB [PMID 17609107, 21775625, 21983960]; OCLN [PMID 19114660, 21536752, 21545357, 21983960, 22617229, 23758859 and 1 more]; PAK4 [PMID 17192257, 20686112, 22617229, 23841590, 23911959, 25159151 and 3 more]; PAK5 [PMID 35969127]; PARD6A [PMID 21406692, 21983960, 22424773, 22617229, 23186163, 23249950 and 3 more]; PHGDH [PMID 18452278, 20166139, 20860994, 21712546, 23186163, 23312004 and 8 more]; PIAS4 [PMID 27162139]; PLA2G4A [PMID 32559461]; PPP1R14A [PMID 11287002, 12144526, 12495628, 12563012, 12604330, 12804574 and 10 more]; PTEN [PMID 10866658, 11035045, 11431330, 12077256, 12869565, 14976311 and 29 more]; RELA [PMID 10356400, 11684013, 12881425, 15210811, 18025230, 19751727 and 11 more]; RND3 [PMID 23622247, 32041905]; RPS6KB2 [PMID 12529391]; SMARCD3 [PMID 23219531]; SNAI1 [PMID 30804505]; SP1 [PMID 16943418, 17049555, 18258854, 18669648, 19464346, 20953893 and 5 more]; STK11 [PMID 16407220, 17255104, 17635921, 18321849, 18474592, 18482975 and 10 more]; STOML2 [PMID 21791414, 24676687, 27251275]; TRAF2 [PMID 19336568, 28726782]; VIM [PMID 7983050, 11895474, 14762106, 15766329, 16140754, 16565220 and 88 more]; WWC1 [PMID 15081397].
PRKCZ controls phosphorylation of YAP1 [PMID 15302935, 16674116, 18220336, 18640976, 19141641, 19276368 and 51 more].
PRKCZ has its phosphorylation controlled by PDPK1 [PMID 8903320, 9888881, 9889098, 10075713, 10327068, 11805327 and 33 more].
PRKCZ has its state changed by PDPK1 [PMID 8903320, 8999972, 9348199, 9768361, 9888881, 9889098 and 37 more].